dimerization, AHR/ARNT leads to increased, Bax expression
Key event relationship 3466, AOP-Wiki
Upstream event: dimerization, AHR/ARNT
Downstream event: increased, Bax expression

Taxa (evidence): mouse (high), rat (moderate), human (moderate)
Life stages: All life stages (moderate)
Sex: Female (moderate)

Part of:
- Aryl hydrocarbon Receptor (AHR) activation causes Premature Ovarian Insufficiency via Bax mediated apoptosis (AOP 563)

Description:
The AHR exist in the cytoplasm as a core tetrameric complex, composed of the ligand-binding subunit, a dimer of hsp90, the X-associated protein 2 (also referred to as ARA9 or AIP), and p23. The hsp90 and XAP2 are considered a chaperone complex that stabilizes the AHR in the cytoplasm, protecting it from proteolysis and helping the receptor maintain its ligand-binding conformation. Upon binding an agonist, a conformational change in the AHR occurs that allows access to its nuclear localization sequence, and the receptor rapidly translocates into the nucleus. Aryl hydrocarbon nuclear translocator (ARNT), is the dimerization partner for the AHR (1,2). In the nucleus, ARNT appears to cause displacement of hsp90, leading to the formation of the AHR/ ARNT complex, which can then bind to dioxin-responsive elements (DRE) and regulate many of the receptor’s target genes, including those involved in xenobiotic metabolism (CYP1A1, CYP1B1) and apoptosis (such as Bax). Studies highlights the importance of sequence-specific DNA interactions in determining whether AHR-ARNT can upregulate Bax expression (3,4). Bax, a pro-apoptotic member of the Bcl-2 family, promotes mitochondrial outer membrane permeabilization (MOMP) and apoptosis (5). This relationship between AHR/ARNT activation and Bax upregulation is particularly relevant in toxicological contexts, where exposure to xenobiotics that activate AHR contributes to oxidative stress, mitochondrial dysfunction, and cell death.

Evidence collection:
A systematic literature review was conducted across multiple databases including PubMed, Google Scholar, ScienceDirect, using targeted keywords such as “AhR/ARNT dimerization,” “Bax regulation,” “apoptosis signaling,” and “AhR agonists,”. Studies were screened for relevance based on the presence of both Key Events (AHR/ARNT dimerization and Bax upregulation) and direct mechanistic links. Preference was given to in vitro and in vivo studies using AHR agonists/antagonists or knockdown models that reported time- or dose-dependent changes in Bax expression. Experimental models using known AHR ligands (e.g., TCDD, DMBA) were given preference. Only studies demonstrating clear biological plausibility and empirical support, were included to support the strength of this KER. Given the canonical role of AhR/ARNT dimerization in transcriptional regulation, literature was examined for evidence linking AhR activation to Bax upregulation, with the understanding that ARNT is an obligatory partner in this signaling cascade. While direct studies assessing both ARNT and Bax expression simultaneously are limited, the established mechanism supports the inference that Bax induction via AhR activation involves ARNT participation.

Biological plausibility:
The mechanistic linkage between AhR/ARNT dimerization and Bax upregulation is supported by molecular biology and toxicology studies. The aryl hydrocarbon receptor (AhR) is a ligand-activated transcription factor that, upon binding to xenobiotics such as polycyclic aromatic hydrocarbons, translocates into the nucleus and forms a heterodimeric complex with AhR nuclear translocator (ARNT). This dimerization is an essential step for AhR’s transcriptional activity, as it enables binding to xenobiotic response elements (XREs) within the promoter regions of target genes. Activation of the AhR/ARNT complex has been shown to directly regulate Bax transcription, leading to increased expression of Bax protein. This aligns with the well-established role of AhR in modulating gene expression through XRE-dependent transcriptional activation. The structural and functional interplay between AhR/ARNT and the transcriptional machinery further supports the plausibility of this Key Event Relationship.

Empirical evidence:
The AhR/ARNT heterodimer binds to xenobiotic response elements (XREs) in the promoter regions of target genes, regulating their transcription, including apoptosis-related genes. It highlights how AhR, upon binding to environmental toxins, forms a complex with ARNT, allowing it to bind to DNA and activate detoxification genes. The pathway is conserved in vertebrates and some invertebrates, with species-specific variations in function and ligand sensitivity. It also emphasizes that ARNT is crucial, as AhR alone cannot bind DNA. The AHR-ARNT dimer is essential for mediating both detoxification and non-detoxification pathways,including apoptosis regulation through the Bax gene (6, 11,13).
The AhR "battery" genes, AHR-ARNT dimerization influences the transcription of detoxification genes and stress-response pathways,i nterplay between BAX, BCL2, and AHR-ARNT signaling suggests a key role in determining cell fate—whether to continue the cell cycle or undergo apoptosis (7).
AHR-ARNT’s ability to regulate gene expression is not just dependent on the presence of the GCGTG site but also on adjacent nucleotide sequences. Bax gene expression is selectively regulated by AHR-ARNT, with specific flanking nucleotides determining whether the complex can successfully activate transcription, dioxin was shown to upregulate Bax transcription only if the third nucleotide located downstream of the GCGTG site (the+3 position) is an A, but not G or C (8,12).
AHR/ARNT binds to its cognate DNA response element (DRE) to regulate gene transcription, it can interact at a promoter region, modulating its activity. DRE-dependent transcription is required for TCDD-mediated toxicity, as observed in genetically modified mice for expression of genes like bax (9).

Uncertainties and inconsistencies:
While the AhR/ARNT complex is known to bind XREs and regulate gene transcription, it remains unclear whether Bax expression is solely driven by XRE binding or if additional co-regulatory elements contribute to its upregulation. Studies suggest that AhR can modulate gene expression through non-DRE mechanisms, including protein-protein interactions, which may influence Bax levels. Species differences in AhR ligand affinity and downstream signaling responses introduce variability in observed Bax expression levels (9, 11, 13).

Known modulating factors:
Species-Specific Differences, i.e. variations in AhR and ARNT sequences between species affect ligand sensitivity and downstream transcriptional responses. Rodents with higher sensitivity, shows higher bax expression (8). Bax upregulation in ovarian cells suggests tissue-specific regulation, but its expression may differ in other tissues. Wherein ovarian cells strong Bax upregulation leads to higher follicular apoptosis, moderate effects in other tissues as influenced by other anti-apoptotic mechanisms (2).
Ligand Type and Concentration, Different AhR ligands (e.g., TCDD, PAHs, DMBA) exhibit varying potency in inducing Bax expression, with PAHs demonstrating strong activation. Strong ligands will lead to higher bax expression and increased apoptosis (7).

Quantitative understanding:
The quantitative relationship between AhR/ARNT dimerization and Bax induction is not fully established but follows a dose-dependent pattern. Bax expression increases following AhR dimerization and nuclear translocation, typically occurring within hours post-exposure to AhR ligands.Immunohistochemical analysis of fetal ovaries before culture or after a 24-h culture with cytokines indicated the presence of little, if any, detectable Bax protein. However, inclusion of DMBA in cytokine-supported cultures caused a marked increase in Bax immunoreactivity in many germ cells. High levels of AhR activation may be required to induce significant Bax upregulation, suggesting a non-linear dose-response relationship (9, 10).

Response-response relationship:
Higher levels of AHR ligands lead to increased AHR/ARNT dimerization, which correlates with a proportional increase in Bax expression in a concentration- and time-dependent manner, based on the provided evidence.

Time scale:
AHR/ARNT dimerization occurs within minutes to 1 hour after ligand activation. This triggers downstream transcriptional activation, leading to increased Bax mRNA levels within 4 to 12 hours, with significant increases observed by 24 hours as per research studies.

Taxonomic applicability:
Observed in mammals, including rodents and humans. Most prominently studied in reproductive and developmental contexts (e.g., ovarian failure in female mice), across multiple life stages due to Bax’s role in apoptosis. Strong evidence in female reproductive systems (ovarian cells).Likely relevant in males due to the universal role of Bax in apoptosis.

References:
- Hankinson O. The aryl hydrocarbon receptor complex. Annu Rev Pharmacol Toxicol. 1995;35:307-40.
- Puga A, Ma C, Marlowe JL. The aryl hydrocarbon receptor cross-talks with multiple signal transduction pathways. Biochem Pharmacol. 2009;77(4):713-22.
- Matikainen T, Perez GI, Jurisicova A, Pru JK, Schlezinger JJ, Ryu HY, et al. Aromatic hydrocarbon receptor-driven Bax gene expression is required for premature ovarian failure caused by biohazardous environmental chemicals. Nat Genet. 2001;28(4):355-60.
- DeGroot DE, Hayashi A, Denison MS. Lack of ligand-selective binding of the aryl hydrocarbon receptor to putative DNA binding sites regulating expression of Bax and paraoxonase 1 genes. Arch Biochem Biophys. 2014;541:13-20.
- Birkinshaw RW, Czabotar PE. The BCL-2 family of proteins and mitochondrial outer membrane permeabilisation. Semin Cell Dev Biol. 2017;72:152-62.
- Gasiewicz, T. and E. Henry (2011). The AH Receptor in Biology and Toxicology: 1-32.
- Nebert DW, Roe AL, Dieter MZ, Solis WA, Yang Y, Dalton TP. Role of the aromatic hydrocarbon receptor and [Ah] gene battery in the oxidative stress response, cell cycle control, and apoptosis. Biochem Pharmacol. 2000;59(1):65-85.
- Swanson HI. DNA binding and protein interactions of the AHR/ARNT heterodimer that facilitate gene activation. Chem Biol Interact. 2002;141(1-2):63-76.
- Perdew GH. Ah receptor binding to its cognate response element is required for dioxin-mediated toxicity. Toxicol Sci. 2008;106(2):301-3.
- Denison MS, Soshilov AA, He G, DeGroot DE, Zhao B. Exactly the same but different: promiscuity and diversity in the molecular mechanisms of action of the aryl hydrocarbon (dioxin) receptor. Toxicol Sci. 2011;124(1):1-22.
- Xu X, Zhang X, Yuan Y, Zhao Y, Fares HM, Yang M, et al. Species-Specific Differences in Aryl Hydrocarbon Receptor Responses: How and Why? Int J Mol Sci. 2021;22(24).
- Matikainen TM, Moriyama T, Morita Y, Perez GI, Korsmeyer SJ, Sherr DH, Tilly JL. Ligand activation of the aromatic hydrocarbon receptor transcription factor drives Bax-dependent apoptosis in developing fetal ovarian germ cells. Endocrinology. 2002;143(2):615-20.
- Jackson DP, Joshi AD, Elferink CJ. Ah Receptor Pathway Intricacies; Signaling Through Diverse Protein Partners and DNA-Motifs. Toxicol Res (Camb). 2015;4(5):1143-58.